reduced acceptor:prostaglandin G2 oxidoreductase
KEGG reaction R00073

Equation
Prostaglandin H2 + Acceptor + H2O <=> Prostaglandin G2 + Reduced acceptor

Compounds
* H2O (C00001, H2O)
* Acceptor (C00028)
* Reduced acceptor (C00030)
* Prostaglandin H2 (C00427, C20H32O5)
* Prostaglandin G2 (C05956, C20H32O6)

Substrate-product pairs
* Prostaglandin H2 / Prostaglandin G2 (RC00982)

Pathways
* Arachidonic acid metabolism (map00590)
* Metabolic pathways (map01100)

Enzymes
* prostaglandin-endoperoxide synthase (EC 1.14.99.1)

Orthologs
* prostaglandin-endoperoxide synthase 1 (PTGS1, COX1, K00509): human PTGS1
* prostaglandin-endoperoxide synthase 2 (PTGS2, COX2, K11987): human PTGS2

Comment
* the latter part (peroxidase) of multi-step reaction (see R01599, R01590+R00073)
* following after R01590
